Organism: Pseudomonas putida (strain ATCC 47054 / DSM 6125 / CFBP 8728 / NCIMB 11950 / KT2440)

Sub-pathway: protein N(6)-(lipoyl)lysine from octanoyl-[acyl-carrier-protein]
Step 1 of 2: Octanoyltransferase, gene lipB (PP_4801), UniProt Q88DM4, EC 2.3.1.181
  octanoyl-[ACP] + L-lysyl-[protein] = N(6)-octanoyl-L-lysyl-[protein] + holo-[ACP] + H(+) [RHEA:17665]
  Location: Cytoplasm
  Evidence for the pathway: by sequence model
Step 2 of 2: Lipoyl synthase, gene lipA (PP_4800), UniProt Q88DM5, EC 2.8.1.8
  [[Fe-S] cluster scaffold protein carrying a second [4Fe-4S](2+) cluster] + N(6)-octanoyl-L-lysyl-[protein] + 2 oxidized [2Fe-2S]-[ferredoxin] + 2 S-adenosyl-L-methionine + 4 H(+) = [[Fe-S] cluster scaffold protein] + N(6)-[(R)-dihydrolipoyl]-L-lysyl-[protein] + 4 Fe(3+) + 2 hydrogen sulfide + 2 5'-deoxyadenosine + 2 L-methionine + 2 reduced [2Fe-2S]-[ferredoxin] [RHEA:16585]
  Cofactors: [4Fe-4S] cluster
  Location: Cytoplasm
  Function: Catalyzes the radical-mediated insertion of two sulfur atoms into the C-6 and C-8 positions of the octanoyl moiety bound to the lipoyl domains of lipoate-dependent enzymes, thereby converting the octanoylated domains into lipoylated derivatives.
  Evidence for the pathway: by sequence model

Pathway: protein lipoylation via endogenous pathway (protein modification) in Pseudomonas putida (strain ATCC 47054 / DSM 6125 / CFBP 8728 / NCIMB 11950 / KT2440).
